Atropine degradation in Pseudomonas putida (Arthrobacter siderocapsulatus)

Class: Alkaloid degradation

Member: Tropinesterase, UniProt P07383, EC 3.1.1.10
  atropine + H2O = tropate + tropine + H(+) [RHEA:23304]
  Function: Alkaloid degradation.
